Samd4 (MGI:MGI:1921730)
GO-CAM causal activity model. Organism: Mus musculus.

Annotated activities:
- Samd4 acts causally upstream of or within positive regulation of translation [sequence orthology: GO_REF:0000008]
- Samd4 has translation repressor activity [sequence orthology: GO_REF:0000008]
Other statements:
- Samd4 (located in synapse) [direct assay: PMID 16221671]